Pathway figure: Targeted genes in the mitogen‐activated protein kinase pathway (MAPK)
Paper: microRNA Expression Levels Change in Neonatal Patients During and After Exposure to Cardiopulmonary Bypass. Lance Hsieh, et al. J Am Heart Assoc. 2022 Sep 6;11(17):e025864. PMC9496435, F3
Automatic matches of the figure's words to Homo sapiens gene names (unchecked): TF, DAXX, ACD, MAK, MECOM, TP53, SHF

Caption: Genes in the MAPK pathway, which are targets of the differentially expressed microRNA (miRNA) are highlighted in yellow. Genes predicted as the regulatory kinases of differentially expressed mRNAs in the matched mRNA sequencing data set are highlighted with the red border.
